Reaction: H2O + Trehalose 6-phosphate <-> Glucose 6-phosphate + D-Glucose (SABIO-RK)

Escherichia coli: alpha,alpha-phosphotrehalase (EC 3.2.1.93), treC (P28904). Source: Trehalose-6-phosphate hydrolase of Escherichia coli (PMID 8083158).
  - Trehalose 6-phosphate + H2O => D-Glucose + Glucose 6-phosphate; rate law Michaelis-Menten; recombinant; pH 7.5, 22 °C; Km(Trehalose 6-phosphate) 0.006 M, Vmax 9.167e-05 mol s^-1 g^-1, concentration(Trehalose 6-phosphate) 0.0005 to 0.05 M, concentration(unknown compound) 0.002 mg/ml